Reaction: acetyl-CoA + isoniazid = N'-acetylisoniazid + CoA
Mass and charge balanced.
Compounds:
- acetyl-CoA (MNXM1104266; chebi:57288), C23H34N7O17P3S, charge -4, SMILES CC(=O)SCCNC(=O)CCNC(=O)[C@H](O)C(C)(C)COP(=O)([O-])OP(=O)([O-])OC[C@H]1O[C@@H](N2C=NC3=C2N=CN=C3N)[C@H](O)[C@@H]1OP(=O)([O-])[O-]
- isoniazid (MNXM4018; chebi:6030), C6H7N3O, charge 0, SMILES NNC(=O)C1=CC=NC=C1
- N'-acetylisoniazid (MNXM6337; chebi:7207), C8H9N3O2, charge 0, SMILES CC(=O)NNC(=O)C1=CC=NC=C1
- CoA (MNXM727276; chebi:57287), C21H32N7O16P3S, charge -4, SMILES CC(C)(COP(=O)([O-])OP(=O)([O-])OC[C@H]1O[C@@H](N2C=NC3=C2N=CN=C3N)[C@H](O)[C@@H]1OP(=O)([O-])[O-])[C@@H](O)C(=O)NCCC(=O)NCCS

The same reaction in each source database:
- KEGG: Acetyl-CoA + Isoniazid <=> CoA + N-Acetylisoniazid
- SABIO-RK: Acetyl-CoA + Isoniazid = Coenzyme A + N-Acetylisoniazid
- ModelSEED: Acetyl-CoA + Isoniazid = CoA + N-Acetylisoniazid
- VMH: Acetyl-CoA + Isoniazid => Coenzyme A + N-Acetylisoniazid

Names: acetyl-CoA: isoniazid N-acetyltransferase; R08248; N-hydroxyarylamine O-acetyltransferase; arylamine N-acetyltransferase
EC numbers: 2.3.1.118 (N-hydroxyarylamine O-acetyltransferase); 2.3.1.5 (arylamine N-acetyltransferase)
Source identifiers: KEGG R08248, SABIO-RK 14461, ModelSEED rxn11776, VMH ISNZDAc
MetaNetX MNXR111803
